Oryzalexin D
KEGG compound C21562
Also called: ent-Sandaracopimaradiene-3beta,7alpha-diol

[Properties]
Formula: C20H32O2
Exact mass: 304.2402
Mol weight: 304.47

[Reactions]
ent-Sandaracopimaradien-3beta-ol + [Reduced NADPH---hemoprotein reductase] + Oxygen <=> Oryzalexin D + [Oxidized NADPH---hemoprotein reductase] + H2O (R11658, EC 1.14.14.123, 1.14.13.193)

[Pathways]
Diterpenoid biosynthesis (map00904)
Biosynthesis of secondary metabolites (map01110)

[Cross-references]
CAS: 110268-98-9
PubChem: 336445200
